Possible Homo sapiens genes, matched automatically to the figure's text: POMC, LEPR, KSR2, PCSK1, PHIP, MC4R, AGRP, MC3R, MRAP2, GNAS, SIM1
Possible Mus musculus genes, matched automatically to the figure's text: Pomc, Lepr, Ksr2, Pcsk1, Phip, Mc4r, Agrp, Mc3r, Mrap2, Gnas, Sim1

Caption: Leptin–melanocortin pathway. AGRP: agouti-related peptide; GNAS: guanine nucleotide-binding protein alpha stimulating; KSR2: kinase suppressor of Ras 2; MC3R: melanocortin-3 receptor; MC4R: melanocortin-4 receptor; MSH: melanocyte stimulating hormone; MRAP2: melanocortin 2 receptor accessory protein 2; SRC1: steroid receptor coactivator-1; PCSK1: prohormone convertase 1; PHIP: pleckstrin homology domain interacting protein; POMC: proopiomelanocortin; SH2B1: src homology 2B adaptor protein B; SIM1: single-minded homolog 1. Figure created in https://scispace.com/, accessed on 18 January 2026
Paper: Exploring Autosomal Dominant Non-Syndromic Monogenic Obesity: From Genes to Therapy. Giovanni Luppino, et al. Curr Issues Mol Biol. 2026 Feb;48(2). PMC12939867, F2
Pathway figure: Leptin–melanocortin pathway
